EC 2.7.1.118: ADP-thymidine kinase (BRENDA)
Reaction: ADP + thymidine = AMP + dTMP
Class: Transferases > Transferring phosphorus-containing groups > Phosphotransferases with an alcohol group as acceptor
Synonyms: ADP:dThd phosphotransferase, phosphotransferase, adenosine diphosphate-thymidine

Protein in Herpes simplex virus: in hamster BHK-cells [Falke 1981]; studied in [Labenz 1984]; type 1 or type 2, induced in mouse fibroblasts [Falke 1982]
Natural substrates and products in Herpes simplex virus: ADP + thymidine -> AMP + dTMP [Falke 1981, Labenz 1984, Falke 1982]
Metals and ions in Herpes simplex virus: Mg2+ (10% residual activity in absence of Mg2+) [Falke 1982]
Inhibitors (-) in Herpes simplex virus: 9-(2-Hydroxyethoxymethyl)guanino monophosphate (i.e. acyclo-GMP) [Labenz 1984]; 9-beta-D-Arabinofuranosyladenine 5'-monophosphate [Labenz 1984]; EDTA [Falke 1982]; N-ethylmaleimide [Falke 1982]; p-chloromercuribenzoate [Falke 1982]
KM in Herpes simplex virus: 0.0005 mM for thymidine (Herpes simplex virus type 2) [Falke 1982]; 0.0008 mM for thymidine (Herpes simplex virus type 1) [Falke 1982]; 0.012 mM for ADP (Herpes simplex virus type 1) [Falke 1982]; 0.019 mM for ADP (Herpes simplex virus type 2) [Falke 1982]
Specific activity in Herpes simplex virus: 0.0048 µmol/min/mg [Falke 1982]
Molecular weight in Herpes simplex virus: 75200 Da (virus type 1, glycerol gradient centrifugation) [Falke 1981]
pH optimum in Herpes simplex virus: 6.5-7.5 (Herpes simplex virus type 1) [Falke 1982]
Purification in Herpes simplex virus: virus type 1, partial [Labenz 1984]

References:
[Falke 1981] Falke, D.; Nehrbass, W.; Brauer, D.; Müller, W.E.G. Adenylic acid: deoxythymidine 5-phosphotransferase: evidence for the existence of a novel Herpes simplex virus-induced enzyme (1981), J. Gen. Virol., 53, 247-255.
[Labenz 1984] Labenz, J.; Müller, W.E.G.; Falke, D. Inhibition of the Herpes simplex virus-coded thymidine kinase-complex by 9-beta-D-arabinofuranosyladenine 5-monophosphate (ara-AMP) and 9-(2-hydroxyethoxymethyl)guanine-monophosphate (acyclo-GMP) (1984), Arch. Virol., 81, 205-212.
[Falke 1982] Falke, D.; Labenz, J.; Brauer, D.; Müller, W.E.G. Adenosine diphosphate: thymidine 5-phosphotransferase, a new enzyme activity, associated with the Herpes simplex virus-induced deoxypyrimidine kinase (1982), Biochim. Biophys. Acta, 708, 99-103.